Reaction class: C1y-C2x:O2x-*:C1x+C1z-C1x+C2y; C1z-C2y:O2x-*:C1a+C1x+C1y-C1a+C1x+C2x
KEGG reaction class RC01506 (atom-type changes at the reaction centre, the different atoms and the matched atoms)

Substrate-product pairs
(R)-Limonene / Limonene-1,2-epoxide
(S)-Limonene / (4S)-Limonene-1,2-epoxide

Reactions
(R)-Limonene + NADPH + Oxygen + H+ <=> Limonene-1,2-epoxide + NADP+ + H2O (R09393)
(S)-Limonene + NADH + H+ + Oxygen <=> (4S)-Limonene-1,2-epoxide + NAD+ + H2O (R09385)
(S)-Limonene + NADPH + Oxygen + H+ <=> (4S)-Limonene-1,2-epoxide + NADP+ + H2O (R09389)
(R)-Limonene + NADH + Oxygen + H+ <=> Limonene-1,2-epoxide + NAD+ + H2O (R06398)
